iron(2+) (Homo sapiens): relations recorded in HumanCyc
The pairs below are inferred automatically from reactions and complexes. Any citations are for those, not for the pair itself.

iron(2+) is used to produce iron chelate; superoxide.
iron(2+) reacts with siderophore.